EC 1.11.1.16: versatile peroxidase

Other names: hybrid peroxidase; polyvalent peroxidase; VP
Class: Oxidoreductases (EC 1.-.-.-) > Acting on a peroxide as acceptor (EC 1.11.-.-) > Peroxidases (EC 1.11.1.-)
Reaction catalysed:
- 1-(4-hydroxy-3-methoxyphenyl)-2-(2-methoxyphenoxy)propane-1,3-diol + H2O2 = guaiacol + vanillin + glycolaldehyde + H2O
- 2 Mn(2+) + H2O2 + 2 H(+) = 2 Mn(3+) + 2 H2O
Rhea reactions: 1-(4-hydroxy-3-methoxyphenyl)-2-(2-methoxyphenoxy)propane-1,3-diol + H2O2 = guaiacol + vanillin + glycolaldehyde + H2O (RHEA:22396); 2 Mn(2+) + H2O2 + 2 H(+) = 2 Mn(3+) + 2 H2O (RHEA:22776)
Comments:
- This ligninolytic peroxidase combines the substrate-specificity characteristics of the two other ligninolytic peroxidases, EC 1.11.1.13 and EC 1.11.1.14.
- Unlike these two enzymes, it is also able to oxidize phenols, hydroquinones and both low- and high-redox-potential dyes, due to a hybrid molecular architecture that involves multiple binding sites for substrates.
Cofactors recorded on its proteins: heme b (4), Ca(2+) (3), Mn(2+) (1)

Swiss-Prot proteins (4 in 2 organisms):
- Amycolatopsis sp. (strain ATCC 39116 / 75iv2): dyp2 (K7N5M8)
- Pleurotus eryngii (Boletus of the steppes): vpl1 (Q9UR19), vpl2 (O94753), vps1 (Q9UVP6)
